Automatic matches of the figure's words to Homo sapiens gene names (unchecked): AR, GNRH1, CGA, CYP17A1, LHB

Caption: Physiological and anatomical targets of FDA-approved drugs for prostate cancer. LHRH produced by the hypothalamus stimulates production of LH by the anterior pituitary. LH then activates the production of testosterone by the testes. Gonadal testosterone, along with testosterone produced by the adrenal glands and the prostate itself, activates transcription of ARGs. Currently approved therapies for advanced PCa target multiple nodes along this physiological pathway. LHRH: Luteinizing hormone releasing hormone; LH: Luteinizing hormone; CYP17: Cytochrome P450-C17; T: Testosterone; DHT: Dihydrotestosterone; DHEA: Dehydroepiandrosterone; AR: androgen receptor; ARE: Androgen response element.
Paper: Therapeutic Rationales, Progresses, Failures, and Future Directions for Advanced Prostate Cancer. Kristine M Wadosky, et al. Int J Biol Sci. 2016;12(4):409-426. PMC4807161, F3
Pathway figure: Physiological and anatomical targets of FDA-approved drugs for prostate cancer
